eNOS-CAV1 complex

Organism: Homo sapiens

Subunits
Caveolin-1 (CAV1, UniProt Q03135). May act as a scaffolding protein within caveolar membranes. Interacts directly with G-protein alpha subunits and can functionally regulate their activity (By similarity). Involved in the costimulatory signal essential for T-cell receptor (TCR)-mediated T-cell activation. Its binding to DPP4 induces T-cell proliferation and NF-kappa-B activation in a T-cell receptor/CD3-dependent manner. Recruits CTNNB1 to caveolar membranes and may regulate CTNNB1-mediated signaling through the Wnt pathway.
Nitric oxide synthase, endothelial (NOS3, UniProt P29474), EC 1.14.13.39. Produces nitric oxide (NO) which is implicated in vascular smooth muscle relaxation through a cGMP-mediated signal transduction pathway. NO mediates vascular endothelial growth factor (VEGF)-induced angiogenesis in coronary vessels and promotes blood clotting through the activation of platelets. Isoform eNOS13C: Lacks eNOS activity, dominant-negative form that may down-regulate eNOS activity by forming heterodimers with isoform 1.